Reaction: (6R)-5,10-methylene-5,6,7,8-tetrahydrofolate + 2 a reduced ferredoxin [iron-sulfur] cluster + 2 H(+) = (6S)-5-methyl-5,6,7,8-tetrahydrofolate + 2 an oxidized ferredoxin [iron-sulfur] cluster
Mass and charge balanced.
Compounds:
- (6R)-5,10-methylene-5,6,7,8-tetrahydrofolate (MNXM1102150; chebi:15636), C20H21N7O6, charge -2, SMILES NC1=NC2=C(C(=O)N1)N1CN(C3=CC=C(C(=O)N[C@@H](CCC(=O)[O-])C(=O)[O-])C=C3)C[C@H]1CN2
- a reduced ferredoxin [iron-sulfur] cluster (MNXM169; metacycM:Reduced-ferredoxins), Fe2S2*8, charge 1, SMILES [*][*][Fe+2]1([*][*])[S-2][Fe+3]([*][*])([*][*])[S-2]1
- H(+) (MNXM1; mnx:PROTON), H, charge 1, SMILES [H+]
- (6S)-5-methyl-5,6,7,8-tetrahydrofolate (MNXM1363963; chebi:18608), C20H23N7O6, charge -2, SMILES CN1C2=C(N=C(N)NC2=O)NC[C@@H]1CNC1=CC=C(C(=O)N[C@@H](CCC(=O)[O-])C(=O)[O-])C=C1
- an oxidized ferredoxin [iron-sulfur] cluster (MNXM178; metacycM:Oxidized-ferredoxins), Fe2S2*8, charge 2, SMILES [*][*][Fe+3]1([*][*])[S-2][Fe+3]([*][*])([*][*])[S-2]1

The same reaction in each source database:
- KEGG: 5,10-Methylenetetrahydrofolate + 2 Reduced ferredoxin + 2 H+ <=> 5-Methyltetrahydrofolate + 2 Oxidized ferredoxin
- ModelSEED: 2 H+ + 5-10-Methylenetetrahydrofolate + 2 Reducedferredoxin = 5-Methyltetrahydrofolate + 2 Oxidizedferredoxin

Names: 5-methyltetrahydrofolate:ferredoxin oxidoreductase; R01217; methylenetetrahydrofolate reductase (ferredoxin)
EC numbers: 1.5.7.1 (methylenetetrahydrofolate reductase (ferredoxin))
Source identifiers: KEGG R01217, ModelSEED rxn14396
MetaNetX MNXR106870
